enabled by TCB1 Scer
Organism: Saccharomyces cerevisiae S288C
Type: Gene Ontology causal activity model
Gene products: TCB1

Activities:
1. activity of TCB1 [mutant phenotype: PMID 33205016]
   is causally upstream of or within step 2 (ER to Golgi ceramide transport) [mutant phenotype: PMID 33205016]

2. ER to Golgi ceramide transport
   input: ceramide [PMID 33205016]